One subsystem of Published model iRS1563, a genome-scale metabolic model of Zea mays: 26 reactions and 31 genes.
The model file names no subsystems; reactions are grouped by the subsystem or pathway that their identifiers have in BiGG, VMH, KEGG or MetaCyc, so a group may be only a fragment of its pathway.

1. (1R)-hydroxy-(2R)-glutathionyl-1,2-dihydronaphthalene glutathione-lyase (epoxide-forming)
   Glutathione + (1R,2S)-Naphthalene 1,2-oxide => (1R)-Hydroxy-(2R)-glutathionyl-1,2-dihydronaphthalene  (cytoplasm)

2. (1R)-glutathionyl-(2R)-hydroxy-1,2-dihydronaphthalene glutathione-lyase (epoxide-forming)
   Glutathione + (1S,2R)-Naphthalene 1,2-oxide => (1R)-Glutathionyl-(2R)-hydroxy-1,2-dihydronaphthalene  (cytoplasm)
   Genes: LOC542667 [GRMZM2G119256]

3. (1S)-hydroxy-(2S)-glutathionyl-1,2-dihydronaphthalene glutathione-lyase (epoxide-forming)
   Glutathione + (1S,2R)-Naphthalene 1,2-oxide => (1S)-Hydroxy-(2S)-glutathionyl-1,2-dihydronaphthalene  (cytoplasm)
   Genes: LOC732747 [GRMZM2G003853]

4. 1,2-Dihydronaphthalene-1,2-diol dehydrogenase
   NADP+ + 1,2-Dihydronaphthalene-1,2-diol <=> NADPH + H+ + Naphthalene-1,2-diol  (cytoplasm)
   Genes: LOC541990 [GRMZM2G146246] or LOC541990 [GRMZM2G146246] or LOC100216831 [GRMZM2G042040] or LOC541990 [GRMZM2G146246] or LOC103650740 [GRMZM2G052625] or LOC542587 [GRMZM2G028556] or LOC103650740 [GRMZM2G052625] or LOC542587 [GRMZM2G028556] or LOC541990 [GRMZM2G146246] or LOC541990 [GRMZM2G146246] or LOC541828 [GRMZM2G096153] or LOC541991 [GRMZM2G129357]

5. beta-Naphthol, NADPH:oxygen oxidoreductase (RH-hydroxylating or -epoxidizing)
   NADPH + Oxygen + H+ + beta-Naphthol <=> H2O + NADP+ + Naphthalene-1,2-diol  (cytoplasm)
   Genes: LOC541990 [GRMZM2G146246] or LOC541990 [GRMZM2G146246] or LOC100216831 [GRMZM2G042040] or LOC541990 [GRMZM2G146246] or LOC103650740 [GRMZM2G052625] or LOC542587 [GRMZM2G028556] or LOC103650740 [GRMZM2G052625] or LOC542587 [GRMZM2G028556] or LOC541990 [GRMZM2G146246] or LOC541990 [GRMZM2G146246] or LOC541828 [GRMZM2G096153] or LOC541991 [GRMZM2G129357]

6. 1-nitro-7-hydroxy-8-glutathionyl-7,8-dihydronaphthalene glutathione-lyase (epoxide-forming)
   Glutathione + 1-Nitronaphthalene-7,8-oxide => 1-Nitro-7-hydroxy-8-glutathionyl-7,8-dihydronaphthalene  (cytoplasm)
   Genes: LOC100280338 [GRMZM2G430680]

7. 1-nitro-7-glutathionyl-8-hydroxy-7,8-dihydronaphthalene glutathione-lyase (epoxide-forming)
   Glutathione + 1-Nitronaphthalene-7,8-oxide => 1-Nitro-7-glutathionyl-8-hydroxy-7,8-dihydronaphthalene  (cytoplasm)
   Genes: LOC100272556 [GRMZM2G130375] or GRMZM2G032496

8. 1-nitro-5-hydroxy-6-glutathionyl-5,6-dihydronaphthalene glutathione-lyase (epoxide-forming)
   Glutathione + 1-Nitronaphthalene-5,6-oxide => 1-Nitro-5-hydroxy-6-glutathionyl-5,6-dihydronaphthalene  (cytoplasm)
   Genes: LOC103625953 [GRMZM2G114162] and LOC103652867 [GRMZM2G176698] and GRMZM2G332410 and GRMZM2G398341

9. 1-nitro-5-glutathionyl-6-hydroxy-5,6-dihydronaphthalene glutathione-lyase (epoxide-forming)
   Glutathione + 1-Nitronaphthalene-5,6-oxide => 1-Nitro-5-glutathionyl-6-hydroxy-5,6-dihydronaphthalene  (cytoplasm)
   Genes: LOC103653397 [GRMZM2G103721]

10. 3,4-dihydro-3-hydroxy-4-S-glutathionyl bromobenzene glutathione-lyase (epoxide-forming)
   Glutathione + Bromobenzene-3,4-oxide => 3,4-Dihydro-3-hydroxy-4-S-glutathionyl bromobenzene  (cytoplasm)
   Genes: LOC100273826 [GRMZM2G316362] and LOC100284973 [GRMZM2G143625]

11. 2,3-dihydro-2-S-glutathionyl-3-hydroxy bromobenzene glutathione-lyase (epoxide-forming)
   Glutathione + Bromobenzene-2,3-oxide => 2,3-Dihydro-2-S-glutathionyl-3-hydroxy bromobenzene  (cytoplasm)
   Genes: LOC542492 [GRMZM2G152757]

12. 4,5-dihydro-4-hydroxy-5-S-glutathionyl-benzo[a]pyrene glutathione-lyase (epoxide-forming)
   Glutathione + Benzo[a]pyrene-4,5-oxide => 4,5-Dihydro-4-hydroxy-5-S-glutathionyl-benzo[a]pyrene  (cytoplasm)
   Genes: LOC100279724 [GRMZM2G043191]

13. 7,8-dihydro-7-hydroxy-8-S-glutathionyl-benzo[a]pyrene hydrolase
   Glutathione + Benzo[a]pyrene-7,8-diol => H2O + 7,8-Dihydro-7-hydroxy-8-S-glutathionyl-benzo[a]pyrene  (cytoplasm)
   Genes: opr5 [GRMZM2G087192]

14. 1,1-Dichloroethylene, NADPH:oxygen oxidoreductase (RH-hydroxylating or -epoxidizing)
   NADPH + Oxygen + H+ + 1,1-Dichloroethylene <=> H2O + NADP+ + 2,2-Dichloroacetaldehyde  (cytoplasm)
   Genes: LOC103646858 [GRMZM2G141383]

15. S-(2,2-dichloro-1-hydroxy)ethyl-glutathione 2,2-dichloroacetaldehyde-lyase (glutathione-forming)
   Glutathione + 2,2-Dichloroacetaldehyde => S-(2,2-Dichloro-1-hydroxy)ethyl glutathione  (cytoplasm)
   Genes: aoc2 [GRMZM2G415793] and aoc1 [GRMZM2G077316]

16. 1,1-Dichloroethylene, NADPH:oxygen oxidoreductase (RH-hydroxylating or -epoxidizing)
   NADPH + Oxygen + H+ + 1,1-Dichloroethylene <=> H2O + NADP+ + 1,1-Dichloroethylene epoxide  (cytoplasm)
   Genes: LOC100280420 [GRMZM2G431708] or LOC100273876 [GRMZM2G041694]

17. 1,1-dichloroethylene-epoxide:glutathione S-(chloroepoxyethyl)transferase [2-(S-glutathionyl)acetyl-chloride-forming]
   Glutathione + 1,1-Dichloroethylene epoxide => H+ + Hydrochloric acid + 2-(S-Glutathionyl)acetyl chloride  (cytoplasm)
   Genes: GRMZM2G410515

18. 2-(S-glutathionyl)acetyl-chloride:glutathione 2-(S-glutathionyl)acetyltransferase
   Glutathione + 2-(S-Glutathionyl)acetyl chloride => H+ + Hydrochloric acid + 2-(S-Glutathionyl)acetyl glutathione  (cytoplasm)
   Genes: LOC100281190 [GRMZM2G150906]

19. 1,1-Dichloroethylene, NADPH:oxygen oxidoreductase (RH-hydroxylating or -epoxidizing)
   NADPH + Oxygen + H+ + 1,1-Dichloroethylene <=> H2O + NADP+ + Chloroacetyl chloride  (cytoplasm)
   Genes: LOC100280420 [GRMZM2G431708] or LOC100273876 [GRMZM2G041694]

20. chloroacetyl-chloride:glutathione S-chloroacetyltransferase
   Glutathione + Chloroacetyl chloride => H+ + Hydrochloric acid + S-(2-Chloroacetyl)glutathione  (cytoplasm)

21. Trichloroethene, NADPH:oxygen oxidoreductase (RH-hydroxylating or -epoxidizing)
   NADPH + Oxygen + H+ + Trichloroethene <=> H2O + NADP+ + Chloral  (cytoplasm)

22. rxn04904
   H2O + Chloral <=> Chloral hydrate  (cytoplasm)

23. Trichloroethanol:NAD+ oxidoreductase
   NADH + H+ + Chloral hydrate => H2O + NAD+ + Trichloroethanol  (cytoplasm)
   Genes: LOC542492 [GRMZM2G152757]

24. trichloroethene:glutathione S-(1,2-dichlorovinyl)transferase
   Glutathione + Trichloroethene => H+ + Hydrochloric acid + S-(1,2-Dichlorovinyl)glutathione  (cytoplasm)
   Genes: LOC541946 [GRMZM2G104310] or LOC541946 [GRMZM2G104310]

25. 1,2-dibromoethane:glutathione ethylenetransferase (episulfonium-forming)
   Glutathione + 1,2-Dibromoethane => H+ + 2 Hydrobromic acid + Glutathione episulfonium ion  (cytoplasm)
   Genes: LOC100191939 [GRMZM2G157760]

26. 2-bromoacetaldehyde:glutathione S-(formylmethyl)transferase
   Glutathione + 2-Bromoacetaldehyde => H+ + Hydrobromic acid + S-(Formylmethyl)glutathione  (cytoplasm)
   Genes: LOC100191877 [GRMZM2G038848]

Genes: LOC542667, LOC732747, LOC541990, LOC100216831, LOC103650740, LOC542587, LOC541828, LOC541991, LOC100280338, LOC100272556, GRMZM2G032496, LOC103625953, LOC103652867, GRMZM2G332410, GRMZM2G398341, LOC103653397, LOC100273826, LOC100284973, LOC542492, LOC100279724, opr5, LOC103646858, LOC100280420, LOC100273876, aoc2, aoc1, GRMZM2G410515, LOC100281190, LOC541946, LOC100191939, LOC100191877

Subsystem: Metabolism of xenobiotics by cytochrome P450